PaAT-1, O-acetyltransferase (MITE MITE0000511; uniprot L0MXJ3, genpept BAM71034.1)

Organism: Diaporthe amygdali (Fusicoccum amygdali)
O-acetyltransferase biosynthesis of fusicoccins, diterpene glucosides that display phytohormone-like activity.

Reaction 1: acetylation. Converts 3'-O-deacetyl-Fusicoccin A to Fusicoccin A.
  C=CC(C)(C)OC[C@H]1O[C@@H](O[C@@H]2C3=C(C(C)COC(C)=O)C[C@H](O)[C@]3(C)C=C3C(CC[C@@H]3COC)[C@@H](C)[C@H]2O)C(O)C(O)C1O => C=CC(C)(C)OC[C@H]1O[C@@H](O[C@@H]2C3=C(C(C)COC(C)=O)C[C@H](O)[C@]3(C)C=C3C(CC[C@@H]3COC)[C@@H](C)[C@H]2O)C(O)C(OC(C)=O)C1O [intermediate]
  reaction SMARTS: [#8:1]/[#6@@:2]1-[#6@@:4](-[#6:6]2-[#6:11](=[#6:12]-[#6@:13]3(-[#6@@:21](\[#8:35])-[#6:20]-[#6:16](-[#6:17](-[#6:19]-[#8:42]-[#6:43](-[#6:45])=[#8:44])-[#6:18])=[#6:15]-3-[#6@:3]-1\[#8@@:23]/[#6@:24]1-[#6:29](-[#8:30])-[#6:28](-[#8:31])-[#6:27](-[#8:32])/[#6@@:26](-[#6:33]-[#8:34]-[#6:37](-[#6:40]=[#6:41])(-[#6:39])-[#6:38])/[#8@:25]/1)/[#6:14])-[#6@@:9](/[#6:10]-[#8:22]-[#6:36])-[#6:8]-[#6:7]-2)/[#6:5]>>[#8:1]/[#6@@:2]1-[#6@@:4](-[#6:6]2-[#6:11](=[#6:12]-[#6@:13]3(-[#6@@:21](\[#8:35])-[#6:20]-[#6:16](-[#6:17](-[#6:19]-[#8:42]-[#6:43](-[#6:45])=[#8:44])-[#6:18])=[#6:15]-3-[#6@:3]-1\[#8@@:23]/[#6@:24]1-[#6:29](-[#8:30])-[#6:28](-[#8:31]-[#6](-[#6])=[#8])-[#6:27](-[#8:32])/[#6@@:26](-[#6:33]-[#8:34]-[#6:37](-[#6:40]=[#6:41])(-[#6:38])-[#6:39])/[#8@:25]/1)/[#6:14])-[#6@@:9](/[#6:10]-[#8:22]-[#6:36])-[#6:8]-[#6:7]-2)/[#6:5]
  evidence: Inference from genomic data and chemical structure; doi:10.1371/journal.pone.0042090 

References: doi:10.1371/journal.pone.0042090 